Griseofulvin
Rattus norvegicus, Comparative Toxicogenomics Database, MeSH D006118

Griseofulvin results in decreased expression of mRNA:
- Ace2 (PMID 32808185)
